Organism: Mus musculus (Mouse)

Sub-pathway: IMP from AMP
Step 1 of 1: AMP deaminase 1, gene Ampd1, UniProt Q3V1D3, EC 3.5.4.6
  AMP + H2O + H(+) => IMP + NH4(+) [RHEA:14777]
  Cofactors: Zn(2+)
  Function: AMP deaminase plays a critical role in energy metabolism.
  Evidence for the pathway: by similarity
Step 1 of 1: AMP deaminase 2, gene Ampd2, UniProt Q9DBT5, EC 3.5.4.6
  AMP + H2O + H(+) => IMP + NH4(+) [RHEA:14777] PMID:23911318
  Cofactors: Zn(2+)
  Evidence for the pathway: curator inference (PMID:23911318)
Step 1 of 1: AMP deaminase 3, gene Ampd3, UniProt O08739, EC 3.5.4.6
  AMP + H2O + H(+) => IMP + NH4(+) [RHEA:14777] PMID:9133604
  Cofactors: Zn(2+)
  Function: AMP deaminase plays a critical role in energy metabolism.
  Evidence for the pathway: curator inference (PMID:9133604)

Sub-pathway: IMP from hypoxanthine
Step 1 of 1: Hypoxanthine-guanine phosphoribosyltransferase, gene Hprt1, UniProt P00493, EC 2.4.2.8
  hypoxanthine + 5-phospho-alpha-D-ribose 1-diphosphate => IMP + diphosphate [RHEA:17973]
  guanine + 5-phospho-alpha-D-ribose 1-diphosphate => GMP + diphosphate [RHEA:25424]
  Cofactors: Mg(2+)
  Location: Cytoplasm
  Function: Converts guanine to guanosine monophosphate, and hypoxanthine to inosine monophosphate. Transfers the 5-phosphoribosyl group from 5-phosphoribosylpyrophosphate onto the purine. Plays a central role in the generation of purine nucleotides through the purine salvage pathway (By similarity).

Pathway: IMP biosynthesis via salvage pathway (purine metabolism) in Mus musculus (Mouse).
